Pathway figure: Proposed model to explain the mechanism by which the MECT1-MAML2 fusion protein constitutively activates the CREB pathway
Paper: Transforming activity of MECT1-MAML2 fusion oncoprotein is mediated by constitutive CREB activation. Lizi Wu, et al. EMBO J. 2005 Jul 6;24(13):2391-2402. PMC1173159, Figure 8
Automatic matches of the figure's words to Homo sapiens gene names (unchecked): PRKACG, CREB5, PRKAR1B, CREB1, PRKAR1A, OPN1LW, ATF2, CREB3L1, CREB3L3, CREB3L4, CREB3, PRKACA, ATF1, CREM, PRKACB, PRKAR2B, EP300, CREB3L2, PRKAR2A

Caption: A proposed model to explain the mechanism by which the MECT1-MAML2 fusion protein constitutively activates the CREB pathway. (A) In a signal-dependent fashion, signal-mediated activation of the cAMP/PKA pathway leads to phosphorylation of CREB at Ser133, which allows the recruitment of p300/CBP and subsequently enhances transcriptional activation. (B) The MECT1-MAML2 fusion contains two functional domains, the CREB-binding domain from MECT1 and the TAD domain from MAML2. The CREB-binding domain enables the MECT1-MAML2 fusion to localize to the CREB complex on the promoters of target genes, and the TAD domain is responsible for subsequent strong transcription by interacting with p300/CBP coactivators and other factors. Thus, the fusion protein is able to bypass signaling requirements and activate transcription of CREB target genes that mediate its transforming activities.
